Curated chemical-gene interactions, Comparative Toxicogenomics Database
Organism: Rattus norvegicus

The compound results in increased expression of mRNA:
- Abhd14a, Adcy5, Adra1b, Aktip, Arhgap20, Arhgef5, Ate1, Btg1c, C1ql2, C1qtnf4, Cby2, Ccdc106, Ccdc179, Ccl19, Cfap100, Chct1, Chn1, Chst6, Cib2, Cirop, Cldn3, Col18a1, Col4a1, Col4a3, Cracdl, Ctns, Cuedc1, Dmd, Doc2b, Dok5, Dscam, Eme1, Epb41l1, Fads3, Fam111a, Fam228a, Fam234a, Fbln5, Fn1, Frem3, Fxyd4, Gabbr2, Gjc2, Gkn1, Gpc2, Gria4, Grip2, Grm3, Gtpbp8, Guk1, Gzmn, Hbe1, Hbg1, Hcrt, Hes3, Hjurp, Hook2, Hspa4, Htr2a, Ifna4, Inhbc, Kash5, Kcng4, Kcnh3, Kics2, Klhl42, Lgals1, Lhx2, Lyzl1, Melk, Micu2, Mmp2, Mmrn1, Mpp2, Ms4a10, Msgn1, Myh14, Naa40, Nat8f5, Nectin1, Nectin4, Nfkbib, Nsmce2, Nudt3, Oc90, Or1e22, Or2a7, Or4x6, Or52e5, Or5al7, Or5b123b, Or6c207, Otog, P4htm, Pcyt1a, Phf1, Pklr, Pla2g5, Plekhm2, Popdc2, Ppp1r3c, Prm1, Prorp, Prss30, Rec8, Rell2, Rflna, Rhpn2, Rnf187, RT1-T18, Rundc3a, S100a1, Sall2, Sbspon, Scaf4, Selenom, Sh2d2a, Sh3rf2, Slc16a11, Slc17a7, Slc25a38, Slc41a1, Slc5a2, Slco1a5, Sptbn2, Sufu, Tamalin, Timp4, Tjp3, Tmem108, Tpm1, Tppp3, Treh, Uqcc1-ps1, Ush1g, Vamp2, Vkorc1l1, Vwa7, Vwce, Xpr1, Zbtb22, Zfp955a, Zfp618 (PMID 23829299)
- Cyp2b1, Cyp3a23-3a1, Nr1i2, Nr1i3 (PMID 23770461)
- Atoh1 (PMID 21908764)
- Cyp1a1 (PMID 33992733)

The compound results in decreased expression of mRNA:
- Acsbg1, Ago3, Ak5, Akap9, Ank3, Ankrd65, Apobr, Arhgef10, Arid5b, Atf4, Atp6v1g2, Bbs4, Bod1l1, Cacng3, Ccl3, Cdc42ep5, Cers1, Chrna7, Ctxn1, Dhx35, Dlgap3, Etv2, F11, Faxdc2, Fbln1, Fgfr3, Foxp1, Hibch, Hnrnpul2, Hpd, Kdm6b, Klf5, Klhl4, Kmt2e, KRTAP21-2, Lgals3bp, Mx2, Myo1b, N4bp2l1, Nfat5, Noct, Nsrp1, Numb, Oasl2, Or14j3b, Or4f7b, Or4p18b, Or51f4, Or56a3b, Or6c69d, Or6f1, Or7a38d, Osmr, Otud7b, Pak6, Pgbd5, Pilra, Pou2f1, Prp15, Purg, Qrfp, Rnf151, RT1-Db1, Rtn4rl1, Runx1t1, Scn1a, Scnn1b, Slc6a8, Smarcc1, Tmem45b, Tollip, Tpr, Traf6, TRY4, Tsc22d2, Ube2l6, Upf2, Vom2r56, Wfdc5, Wrap53, Zc3hav1, Zeb2 (PMID 23829299)
- Hes5 (PMID 21908764)

The compound results in increased expression of protein:
- Cyp2b1, Cyp2b2, Cyp3a23-3a1, Ugt1a1, UGT1A6 (PMID 21458519)
- Grin1 (PMID 20297801)
- Notch1 (PMID 21908764)

The compound affects the expression of mRNA:
- Klk1c10, Or10s1, RT1-CE3, Slc7a6, Trim54 (PMID 23829299)

The compound results in increased phosphorylation of protein:
- Chek1, H2ax (PMID 26148434)

The compound results in decreased expression of protein:
- Grin2c (PMID 20297801)

The compound results in increased secretion of protein:
- Lhb (PMID 33992733)

Interactions in context:
- [2,2',3',4,4',5-hexachlorobiphenyl co-treated with 2,4,5,2',4',5'-hexachlorobiphenyl co-treated with the compound] results in decreased expression of AR mRNA (PMID 21190954)
- [2,4,5,2',4',5'-hexachlorobiphenyl co-treated with the compound] inhibits the reaction [Lipopolysaccharides results in increased secretion of CCL2 protein] (PMID 26141388)
- [2,4,5,2',5'-pentachlorobiphenyl co-treated with 2,4,5,2',4',5'-hexachlorobiphenyl co-treated with the compound] inhibits the reaction [Lipopolysaccharides results in increased secretion of CCL2 protein] (PMID 26141388)
- [2,4,5,2',5'-pentachlorobiphenyl co-treated with the compound] inhibits the reaction [Lipopolysaccharides results in increased secretion of CCL2 protein] (PMID 26141388)
- NR1I2 gene mutant form inhibits the reaction [the compound results in increased expression of CYP2B1 protein] (PMID 23770461)
- NR1I2 gene mutant form promotes the reaction [the compound results in increased expression of CYP2B1 mRNA] (PMID 23770461)
- NR1I3 gene mutant form inhibits the reaction [the compound results in increased expression of CYP2B1 mRNA] (PMID 23770461)
- NR1I3 gene mutant form inhibits the reaction [the compound results in increased expression of CYP2B1 protein] (PMID 23770461)
- Okadaic Acid inhibits the reaction [the compound results in increased expression of CYP2B1 mRNA] (PMID 23770461)
- Okadaic Acid inhibits the reaction [the compound results in increased expression of CYP2B1 protein] (PMID 23770461)
- NR1I3 gene mutant form inhibits the reaction [the compound results in increased expression of CYP3A23-3A1 mRNA] (PMID 23770461)
- Okadaic Acid inhibits the reaction [the compound results in increased expression of CYP3A23-3A1 mRNA] (PMID 23770461)
- Okadaic Acid inhibits the reaction [the compound results in increased expression of CYP3A23-3A1 protein] (PMID 23770461)
- [2,2',3',4,4',5-hexachlorobiphenyl co-treated with 2,4,5,2',4',5'-hexachlorobiphenyl co-treated with the compound] results in decreased expression of FOS protein (PMID 21190954)
- [2,2',3',4,4',5-hexachlorobiphenyl co-treated with 2,4,5,2',4',5'-hexachlorobiphenyl co-treated with the compound] results in increased expression of GABBR2 mRNA (PMID 21277884)
- [2,2',3',4,4',5-hexachlorobiphenyl co-treated with 2,4,5,2',4',5'-hexachlorobiphenyl co-treated with the compound co-treated with 3,4,5,3',4'-pentachlorobiphenyl] results in decreased expression of GH1 mRNA (PMID 19327374)
- [2,2',3',4,4',5-hexachlorobiphenyl co-treated with 2,4,5,2',4',5'-hexachlorobiphenyl co-treated with the compound] results in decreased expression of GRIN2B mRNA (PMID 21190954)
- [2,2',3',4,4',5-hexachlorobiphenyl co-treated with 2,4,5,2',4',5'-hexachlorobiphenyl co-treated with the compound] results in increased expression of GRIN2B mRNA (PMID 21277884)
- [2,2',3',4,4',5-hexachlorobiphenyl co-treated with 2,4,5,2',4',5'-hexachlorobiphenyl co-treated with the compound co-treated with 3,4,5,3',4'-pentachlorobiphenyl] results in increased expression of IGF1 protein (PMID 19327374)
- [2,2',3',4,4',5-hexachlorobiphenyl co-treated with 2,4,5,2',4',5'-hexachlorobiphenyl co-treated with the compound] results in decreased expression of IGF1 mRNA (PMID 21190954)
- [2,4,5,2',4',5'-hexachlorobiphenyl co-treated with the compound] inhibits the reaction [Lipopolysaccharides results in increased secretion of IL6 protein] (PMID 26141388)
- [2,4,5,2',5'-pentachlorobiphenyl co-treated with 2,4,5,2',4',5'-hexachlorobiphenyl co-treated with the compound] inhibits the reaction [Lipopolysaccharides results in increased secretion of IL6 protein] (PMID 26141388)
- [2,4,5,2',5'-pentachlorobiphenyl co-treated with the compound] inhibits the reaction [Lipopolysaccharides results in increased secretion of IL6 protein] (PMID 26141388)
- [2,2',3',4,4',5-hexachlorobiphenyl co-treated with 2,4,5,2',4',5'-hexachlorobiphenyl co-treated with the compound] results in decreased expression of KISS1 protein (PMID 21190954)
- [2,2',3',4,4',5-hexachlorobiphenyl co-treated with 2,4,5,2',4',5'-hexachlorobiphenyl co-treated with the compound] results in decreased expression of KISS1R mRNA (PMID 21277884)
- [2,4,5,2',4',5'-hexachlorobiphenyl co-treated with the compound] inhibits the reaction [Lipopolysaccharides results in increased expression of NOS2 protein] (PMID 26141388)
- [2,4,5,2',5'-pentachlorobiphenyl co-treated with 2,4,5,2',4',5'-hexachlorobiphenyl co-treated with the compound] inhibits the reaction [Lipopolysaccharides results in increased expression of NOS2 protein] (PMID 26141388)
- [2,4,5,2',5'-pentachlorobiphenyl co-treated with the compound] inhibits the reaction [Lipopolysaccharides results in increased expression of NOS2 protein] (PMID 26141388)
- [2,4,5,2',4',5'-hexachlorobiphenyl co-treated with the compound] inhibits the reaction [Lipopolysaccharides results in increased expression of PTGS2 protein] (PMID 26141388)
- [2,4,5,2',5'-pentachlorobiphenyl co-treated with 2,4,5,2',4',5'-hexachlorobiphenyl co-treated with the compound] inhibits the reaction [Lipopolysaccharides results in increased expression of PTGS2 protein] (PMID 26141388)
- [2,4,5,2',5'-pentachlorobiphenyl co-treated with the compound] inhibits the reaction [Lipopolysaccharides results in increased expression of PTGS2 protein] (PMID 26141388)
- [3,4,5,3',4'-pentachlorobiphenyl co-treated with 2,2',3',4,4',5-hexachlorobiphenyl co-treated with 2,4,5,2',4',5'-hexachlorobiphenyl co-treated with the compound] affects the expression of SRD5A1 protein (PMID 19464308)
- [3,4,5,3',4'-pentachlorobiphenyl co-treated with 2,2',3',4,4',5-hexachlorobiphenyl co-treated with 2,4,5,2',4',5'-hexachlorobiphenyl co-treated with the compound] affects the expression of SRD5A2 protein (PMID 19464308)
- [2,2',3',4,4',5-hexachlorobiphenyl co-treated with 2,4,5,2',4',5'-hexachlorobiphenyl co-treated with the compound co-treated with 3,4,5,3',4'-pentachlorobiphenyl] results in increased expression of SST mRNA (PMID 19327374)
- [2,2',3',4,4',5-hexachlorobiphenyl co-treated with 2,4,5,2',4',5'-hexachlorobiphenyl co-treated with the compound] results in increased expression of TGFA mRNA (PMID 21277884)
- [2,2',3',4,4',5-hexachlorobiphenyl co-treated with 2,4,5,2',4',5'-hexachlorobiphenyl co-treated with the compound] results in decreased expression of TGFB1 mRNA (PMID 21190954)

Effects on cell and tissue processes:
- the compound results in increased bone growth, in Tibia, Diaphyses, Cortical Bone (PMID 33992733)
- the compound results in increased negative regulation of bone mineralization, in Tibia, Diaphyses, Cortical Bone (PMID 33992733)
- the compound results in increased negative regulation of estradiol secretion, in Serum (PMID 33992733)
- the compound results in increased negative regulation of organ growth, in Prostate (PMID 33992733)
- the compound results in increased negative regulation of organ growth, in Seminal Vesicles (PMID 33992733)
- the compound results in increased negative regulation of organ growth, in Adrenal Glands (PMID 33992733)
- the compound results in increased negative regulation of thyroid hormone generation, in Serum (PMID 33992733)
- [the compound results in increased negative regulation of thyroid hormone generation] which results in decreased secretion of Thyroxine, in Serum (PMID 33992733)
- [the compound results in increased negative regulation of thyroid hormone generation] which results in decreased secretion of Triiodothyronine, in Serum (PMID 33992733)
- the compound results in increased positive regulation of organ growth, in Pituitary Gland (PMID 33992733)
- the compound results in increased positive regulation of organ growth, in Brain (PMID 33992733)
- the compound results in increased retinoid metabolic process, in Liver (PMID 33992733)
- the compound results in increased retinoid metabolic process, in Kidney (PMID 33992733)
- [the compound results in increased retinoid metabolic process] which results in decreased abundance of 9-cis-4-oxo-13,14-dihydro-retinoic acid, in Liver (PMID 33992733)
- [the compound results in increased retinoid metabolic process] which results in decreased abundance of Tretinoin, in Kidney (PMID 33992733)
- [the compound results in increased retinoid metabolic process] which results in decreased abundance of Vitamin A, in Liver (PMID 33992733)
- [the compound results in increased retinoid metabolic process] which results in increased abundance of retinol palmitate, in Kidney (PMID 33992733)
- [the compound results in increased retinoid metabolic process] which results in increased abundance of Tretinoin, in Liver (PMID 33992733)

Compound: PCB 180 (MeSH C410127)
